Class: enzyme

Ligands:
1. KYH1872 (binding; pKd 8.7; human; PMID 37567174)

Target: kelch domain containing 2
Family: E3 ubiquitin ligase components
Genes: human KLHDC2; mouse Klhdc2; rat Klhdc2